MNXR197330: Lipid,flip-flop intracellular transport

Reaction: octaprenyl diphosphate [side 1] = octaprenyl diphosphate [side 2]
Mass and charge balanced. Transport between compartments.
Compounds:
- octaprenyl diphosphate (MNXM1372304; chebi:53045), C40H68O7P2, charge 0, SMILES CC(C)=CCCC(C)=CCCC(C)=CCCC(C)=CCCC(C)=CCCC(C)=CCCC(C)=CCCC(C)=CCOP(=O)(O)OP(=O)(O)O

The same reaction in each source database:
- BiGG OCTDPtm (Lipid,flip-flop intracellular transport): All-trans-Octaprenyl diphosphate [mitochondrion] = All-trans-Octaprenyl diphosphate [cytosol]
